# Iberdomide
KEGG drug group DG02922

## Class
- Antineoplastic
- DG03350  Thalidomide derivative
- Metabolizing enzyme substrate
- DG01633  CYP3A/CYP3A4 substrate

## Members
- D11134  Iberdomide (USAN/INN)
- D11135  Iberdomide hydrochloride (JAN/USAN)  <US>
